Organism: Cereibacter sphaeroides (strain ATCC 17025 / ATH 2.4.3) (Rhodobacter sphaeroides)

Member: Acyl carrier protein, gene acpP (Rsph17025_1070), UniProt A4WRF7
  Location: Cytoplasm
  Function: Carrier of the growing fatty acid chain in fatty acid biosynthesis.
  Evidence for the pathway: by sequence model
Member: Beta-ketoacyl-[acyl-carrier-protein] synthase III, gene fabH (Rsph17025_1912), UniProt A4WTT9, EC 2.3.1.180
  malonyl-[ACP] + acetyl-CoA + H(+) = 3-oxobutanoyl-[ACP] + CO2 + CoA [RHEA:12080]
  Location: Cytoplasm
  Function: Catalyzes the condensation reaction of fatty acid synthesis by the addition to an acyl acceptor of two carbons from malonyl-ACP. Catalyzes the first condensation reaction which initiates fatty acid synthesis and may therefore play a role in governing the total rate of fatty acid production. Possesses both acetoacetyl-ACP synthase and acetyl transacylase activities. Its substrate specificity determines the biosynthesis of branched-chain and/or straight-chain of fatty acids.
  Evidence for the pathway: by sequence model

Pathway: fatty acid biosynthesis (lipid metabolism) in Cereibacter sphaeroides (strain ATCC 17025 / ATH 2.4.3) (Rhodobacter sphaeroides).
